Relations of Homo sapiens PTCD2 in Comparative Toxicogenomics Database, through Pathway Commons

PTCD2 is affected by 1-nitropyrene [PMID 19041380]; Resveratrol [PMID 23557933]; all-trans-retinoic acid [PMID 33167477]; bisphenol A [PMID 30816183, 31715268, 32528016, 34947998]; butanal [PMID 26079696]; cadmium atom [PMID 35301059]; copper(II) sulfate [PMID 19549813]; doxorubicin [PMID 29803840]; methyl methanesulfonate [PMID 23649840]; pentanal [PMID 26079696]; quinolin-8-ol [PMID 21632981]; ribonucleotide; silicon dioxide [PMID 25351596]; testosterone enanthate [PMID 17440010]; urethane [PMID 28818685]; valproic acid [PMID 17963808, 23179753, 25979313, 29154799]; vorinostat [PMID 27188386].